# 3.2.1
Organism: Homo sapiens
Source: Almen2009, classes

Members (17):
GAA, HYAL4, KL, LCT, MAN1A2, MAN1B1, MAN1C1, MAN2A1, MAN2A2, MANSC1, MGAM, MGAM2, MOGS, MYORG, NEU1, SI, SPAM1